Pathway figure: Here we diagram the possible role GSTM-1 enzyme plays inside the mitochondrial matrix as mtDNA protector factor regarding damage caused by reactive species
Paper: Analysis Association between Mitochondrial Genome Instability and Xenobiotic Metabolizing Genes in Human Breast Cancer. Walter H Pavicic, et al. Mol Med. 2009 May-Jun;15(5-6):160-165. PMC2654850, F1

Caption: Here we diagram the possible role GSTM-1 enzyme plays inside the mitochondrial matrix as mtDNA protector factor regarding damage caused by reactive species. The biological systems can produce these compounds by different pathways. One of the most important endogenous mechanisms is the respiratory chain, generating great levels of ROS during the O2 reduction. Lipid peroxidation over the membrane lipoprotein, caused by ROS action, is another source of active compounds (HNE: 4-Hydroxynonenal, for example). Another important mechanism involved in ROS generation is the biotransformation of different exogenous compounds or xenobiotics by action of different XME. The ROS action into the cell could produce lesions in different mt compounds, such as lipids; damage different kinds of proteins, Pol-γ for example; damage the mtDNA directly by action of these active species on the bases, or indirectly by DNA replication with a faulty Pol-γ that introduces errors. Altogether, those deleterious processes lead to genotoxic damage, as shown in the right side of the image. The left side shows the possible metabolic pathway of the GSTM-1 enzyme, promoting the elimination of reactive species and blocking their deleterious effect over the mt component. It is important to note the possible protective action of GSTM-1 over the mtDNA. The picture shows only a schematic pathway for the GSTM-1 enzyme; the other mitochondrial matrix events are simplified.
